MNXR172734: reaction in the MetaNetX namespace

Reaction: Prostacyclin receptor + iloprost = Receptor-ligand complex
Not balanced or not checked.
Compounds:
- Prostacyclin receptor (MNXM1100135; sabiorkM:30875)
- iloprost (MNXM1108282; chebi:63916), C22H32O4, charge 0, SMILES CC#CCC(C)[C@H](O)/C=C/[C@@H]1[C@H]2C/C(=C/CCCC(=O)O)C[C@H]2C[C@H]1O
- Receptor-ligand complex (MNXM162321; sabiorkM:29033)

The same reaction in each source database:
- SABIO-RK 14928: Iloprost + Prostacyclin receptor = Receptor-ligand complex
